WIN 51708
Homo sapiens, Comparative Toxicogenomics Database, MeSH C086111

Interactions in context:
- WIN 51708 inhibits the reaction [N-Methylscopolamine binds to CHRM1 protein] (PMID 16709648)
- WIN 51708 inhibits the reaction [Quinuclidinyl Benzilate binds to CHRM1 protein] (PMID 16709648)
- WIN 51708 inhibits the reaction [Quinuclidinyl Benzilate binds to CHRM4 protein] (PMID 16709648)
- WIN 51708 promotes the reaction [N-Methylscopolamine binds to CHRM4 protein] (PMID 16709648)
